D-Glycero-D-manno-heptose1-phosphate (cpd04920) in ModelSEED biochemistry

formula C7H13O10P, charge -2, mass 289.0; SMILES O=P([O-])([O-])O[C@@H]1O[C@H]([C@H](O)CO)[C@@H](O)[C@H](O)[C@@H]1O; InChIKey KMEJCSKJXSBBAN-QTNLNCNHSA-L

Synonyms: 1-O-phosphonato-D-glycero-beta-D-manno-heptopyranose; D-beta-D-heptose-1-phosphate; D-glycero-D-manno-Heptose 1-phosphate; D-glycero-beta-D-manno-Heptose 1-phosphate; D-glycero-beta-D-manno-heptose 1-phosphate

KEGG C07838; MetaCyc D-BETA-D-HEPTOSE-1-P; ChEBI 61593; BiGG gmhep1p

Formed in:
- H2O + D-Glycero-D-manno-heptose1-7-bisphosphate <=> Phosphate + D-Glycero-D-manno-heptose1-phosphate (rxn03919, EC 3.1.3.82)
Consumed in:
- ATP + H+ + D-Glycero-D-manno-heptose1-phosphate <=> PPi + ADP-D-glycero-D-manno-heptose (rxn03916, EC 2.7.7.70)